Organism: Wolbachia sp. subsp. Brugia malayi (strain TRS)

Sub-pathway: (S)-dihydroorotate from bicarbonate
Step 2 of 3: Aspartate carbamoyltransferase catalytic subunit, gene pyrB (Wbm0385), UniProt Q5GSQ1, EC 2.1.3.2
  carbamoyl phosphate + L-aspartate = N-carbamoyl-L-aspartate + phosphate + H(+) [RHEA:20013]
  Evidence for the pathway: by sequence model
Step 3 of 3: Dihydroorotase, gene pyrC (Wbm0446), UniProt Q5GSJ0, EC 3.5.2.3
  (S)-dihydroorotate + H2O = N-carbamoyl-L-aspartate + H(+) [RHEA:24296]
  Cofactors: Zn(2+)
  Evidence for the pathway: by sequence model

Sub-pathway: UMP from orotate
Step 2 of 2: Orotidine 5'-phosphate decarboxylase, gene pyrF (Wbm0787), UniProt Q5GRJ9, EC 4.1.1.23
  orotidine 5'-phosphate + H(+) = UMP + CO2 [RHEA:11596]
  Function: Catalyzes the decarboxylation of orotidine 5'-monophosphate (OMP) to uridine 5'-monophosphate (UMP).
  Evidence for the pathway: by sequence model

Pathway: UMP biosynthesis via de novo pathway (pyrimidine metabolism) in Wolbachia sp. subsp. Brugia malayi (strain TRS).
